MNXR200290: reaction in the MetaNetX namespace

Reaction: benzoylsalicin + H2O = H(+) + benzoate + salicin
Mass and charge balanced.
Compounds:
- benzoylsalicin (MNXM1560016; metacycM:CPD-26327), C20H22O8, charge 0, SMILES O=C(OCC1=CC=CC=C1O[C@@H]1O[C@H](CO)[C@@H](O)[C@H](O)[C@H]1O)C1=CC=CC=C1
- H2O (WATER; mnx:WATER), H2O, charge 0, SMILES [H]O[H]
- H(+) (MNXM1; mnx:PROTON), H, charge 1, SMILES [H+]
- benzoate (MNXM217; chebi:16150), C7H5O2, charge -1, SMILES O=C([O-])C1=CC=CC=C1
- salicin (MNXM2561; chebi:17814), C13H18O7, charge 0, SMILES OCC1=C(O[C@@H]2O[C@H](CO)[C@@H](O)[C@H](O)[C@H]2O)C=CC=C1

The same reaction in each source database:
- MetaCyc RXN-23788: benzoylsalicin + H2O => salicin + benzoate + H+
